Operon: drm to pupG operon
Species: Bacillus subtilis 168
Database: SubtiWiki

Genes in order:
1. drm (BSU_23500): phosphopentomutase
2. pupG (BSU_23490): purine nucleoside phosphorylase

Repressed by: ccpA
Sigma factor: sigA
